Organism: Homo sapiens
Source: scConnect, family

Members (3):
- SLC43A1, SLC43A2, SLC43A3

Category: SLC43 family of large neutral amino acid transporters